L-arginine degradation in Kluyveromyces lactis (strain ATCC 8585 / CBS 2359 / DSM 70799 / NBRC 1267 / NRRL Y-1140 / WM37) (Yeast) (Candida sphaerica)

Class: Amino-acid degradation

Member: Guanidinobutyrase, gene GBU1 (KLLA0F27995g), UniProt Q6CIB4, EC 3.5.3.7
  4-guanidinobutanoate + H2O = urea + 4-aminobutanoate [RHEA:19501] PMID:24912400
  Cofactors: Mn(2+)
  Function: Catalyzes the hydrolysis of 4-guanidinobutanoate to gamma-aminobutyrate (GABA) and urea. Involved in an alternative, arginase-independent arginine degradation pathway via GABA.
  Evidence for the pathway: curator inference (PMID:24912400)
Member: 4-aminobutyrate aminotransferase, gene KLLA0F20548g, UniProt Q6CJ86, EC 2.6.1.19
  4-aminobutanoate + 2-oxoglutarate = succinate semialdehyde + L-glutamate [RHEA:23352]
  Cofactors: pyridoxal 5'-phosphate
  Location: Cytoplasm
  Evidence for the pathway: curator inference (PMID:24912400)
